Psilocin (cpd05227) in ModelSEED biochemistry

formula C12H17N2O, charge 1, mass 205.0; SMILES C[NH+](C)CCc1c[nH]c2cccc(O)c12; InChIKey SPCIYGNTAMCTRO-UHFFFAOYSA-O

KEGG C08312; MetaCyc CPD-20617

Formed in:
- 2 S-Adenosyl-L-methionine + Tryptamine => 2 S-Adenosyl-homocysteine + Psilocin (rxn12124)
- ADP + H+ + Psilocybin => ATP + Psilocin (rxn46447)
- H2O + Psilocybin => Phosphate + Psilocin (rxn46752)
Consumed in:
- Psilocin => Psilocybin (rxn12125)